EC 2.4.1.386: GlcNAc-beta-1,3-Gal beta-1,6-N-acetylglucosaminyltransferase (distally acting) (BRENDA)
MetaCyc pathways: i antigen and I antigen biosynthesis

Protein in Homo sapiens: GCNT3 (O95395) (cf. ECs 2.4.1.102, 2.4.1.148 and 2.4.1.150) [Yeh 1999]
Natural substrates and products in Homo sapiens: UDP-N-acetyl-alpha-D-glucosamine + beta-D-GlcNAc-(1->3)-beta-D-Gal-(1->4)-beta-D-GlcNAc-R -> UDP + beta-D-GlcNAc-(1->3)-[beta-D-GlcNAc-(1->6)]-beta-D-Gal-(1->4)-beta-D-GlcNAc-R [Yeh 1999]
Function in Homo sapiens: physiological function (enzyme plays a critical role in O-glycan synthesis in mucins, able to synthesize all known mucin beta 6 N-acetylglucosaminides. It mediates core 2 and core 4 O-glycan branching in mucin-type biosynthesis and has also I-branching enzyme activity by converting linear into branched poly-N-acetyllactosaminoglycans) [Yeh 1999]
Source tissue in Homo sapiens: colon [Yeh 1999]; enzyme is barely expressed in testis, prostate, kidney, and pancreas [Yeh 1999]; small intestine [Yeh 1999]; stomach [Yeh 1999]; thyroid gland [Yeh 1999]; trachea [Yeh 1999]
Names used in Homo sapiens: c2GnT-M [Yeh 1999]; C2GnT-mucin type [Yeh 1999]

Protein in Sus scrofa: studied in [Piller 1984]
Substrates and products in Sus scrofa: UDP-N-acetyl-alpha-D-glucosamine + beta-D-GlcNAc-(1->3)-beta-D-Gal-(1->4)-beta-D-GlcNAc-R -> UDP + beta-D-GlcNAc-(1->3)-[beta-D-GlcNAc-(1->6)]-beta-D-Gal-(1->4)-beta-D-GlcNAc-R [Piller 1984]
Function in Sus scrofa: physiological function (the enzyme is able to synthesize branch points in branched lactosaminoglycans. Branching occurs only during the elongation process at the nonreducing end and follows a well-defined order. N-Acetylglucosamine is first transferred to position 3 of a terminal galactose followed immediately by the addition of a second N-acetylglucosamine to position 6, only then the 1->3 and the 1->6 branches are further elongated by galactose residues) [Piller 1984]
Localisation in Sus scrofa: microsome [Piller 1984]
Source tissue in Sus scrofa: mucosa [Piller 1984]; stomach [Piller 1984]

References:
[Piller 1984] Piller, F.; Cartron, J.; Maranduba, A.; Veyrieres, A.; Leroy, Y.; Fournet, B. Biosynthesis of blood group I antigens. Identification of a UDP-GlcNAc GlcNAcbeta1-3Gal(-R)beta1-6(GlcNAc to Gal) N-acetylglucosaminyltransferase in hog gastric mucosa (1984), J. Biol. Chem., 259, 13385-13390 .
[Yeh 1999] Yeh, J.; Ong, E.; Fukuda, M. Molecular cloning and expression of a novel beta-1,6-N-acetylglucosaminyltransferase that forms core 2, core 4, and I branches (1999), J. Biol. Chem., 274, 3215-3221 .